Ortholog: nucleolar protein 12
KEGG ortholog K14837
Symbol: NOP12

[Genes in model organisms]
  Homo sapiens (human): RBM34
  Mus musculus (house mouse): Rbm34
  Drosophila melanogaster (fruit fly): CG12288
  Caenorhabditis elegans (nematode): rbm-34
  Saccharomyces cerevisiae (budding yeast): NOP12
  Arabidopsis thaliana (thale cress): AT5G46840
  Rattus norvegicus (rat): Rbm34
  Schizosaccharomyces pombe (fission yeast): nop12
  Oryza sativa japonica (Japanese rice): 4334825
